RHEA:68736: ganoderate TR + reduced [NADPH--hemoprotein reductase] + O2 = ganoderate Jc + oxidized [NADPH--hemoprotein reductase] + H2O + H(+)

Left side:
- ganoderate TR: CHEBI:178028; formula C30H43O4, charge -1; SMILES C/C(=C\CC[C@@H](C)[C@H]1C[C@H](O)[C@@]2(C)C3=CCC4C(C)(C)C(=O)CC[C@]4(C)C3=CC[C@]12C)C(=O)[O-]
- reduced [NADPH--hemoprotein reductase]: GENERIC:11964; reactive part FMNH2 (CHEBI:57618)
- O2 [dioxygen]: CHEBI:15379; formula O2, charge 0; SMILES O=O
Right side:
- ganoderate Jc: CHEBI:178029; formula C30H43O5, charge -1; SMILES C/C(=C\[C@@H](O)C[C@@H](C)[C@H]1C[C@H](O)[C@@]2(C)C3=CCC4C(C)(C)C(=O)CC[C@]4(C)C3=CC[C@]12C)C(=O)[O-]
- oxidized [NADPH--hemoprotein reductase]: GENERIC:11965; reactive part FMN (CHEBI:58210)
- H2O [water]: CHEBI:15377; formula H2O, charge 0; SMILES O
- H(+) [hydron]: CHEBI:15378; formula H, charge 1; SMILES [H+]
Reaction SMILES (left to right): [H][C@]1([C@H](C)CC/C=C(\C)C(=O)[O-])C[C@H](O)[C@@]2(C)C3=CCC4C(C)(C)C(=O)CC[C@]4(C)C3=CC[C@]12C.CC1=C(C)C=C2C(=C1)NC1=C(NC(=O)NC1=O)N2C[C@H](O)[C@H](O)[C@H](O)COP(=O)([O-])[O-].O=O>>[H][C@]1([C@H](C)C[C@H](O)/C=C(\C)C(=O)[O-])C[C@H](O)[C@@]2(C)C3=CCC4C(C)(C)C(=O)CC[C@]4(C)C3=CC[C@]12C.CC1=C(C)C=C2C(=C1)/N=C1/C(=O)[N-]C(=O)N=C1N2C[C@H](O)[C@H](O)[C@H](O)COP(=O)([O-])[O-].[H]O[H].[H+]
Status: approved, chemically balanced.

Enzymes curated in Swiss-Prot (1 proteins, 1 organisms):
- Ganoderma lucidum (Ling zhi medicinal fungus) (Bracket fungus): CYP512U6, Cytochrome P450 monooxygenase CYP512U6 (A0A346B546; physiological direction left-to-right; experimental; PMID:30077898)

Literature: PMID:30077898
